Organism: Homo sapiens
Category: Metabolite Pathway / Drug Action

## Description
Chlorphenamine (chlorpheniramine) is a first-generation alkylamine H1-antihistamine. H1-antihistamines interfere with the agonist action of histamine at the H1 receptor and are administered to attenuate inflammatory process in order to treat conditions such as allergic rhinitis, allergic conjunctivitis, and urticaria. Reducing the activity of the NF-κB immune response transcription factor through the phospholipase C and the phosphatidylinositol (PIP2) signalling pathways also decreases antigen presentation and the expression of pro-inflammatory cytokines, cell adhesion molecules, and chemotactic factors. Furthermore, lowering calcium ion concentration leads to increased mast cell stability which reduces further histamine release. First-generation antihistamines readily cross the blood-brain barrier and cause sedation and other adverse central nervous system (CNS) effects (e.g. nervousness and insomnia). Second-generation antihistamines are more selective for H1-receptors of the peripheral nervous system (PNS) and do not cross the blood-brain barrier. Consequently, these newer drugs elicit fewer adverse drug reactions.

## Reactions and transport
1. Transport: Calcium [Endoplasmic Reticulum] => Calcium [Cytoplasm]; transporter: Inositol 1,4,5-trisphosphate receptor type 1 (ITPR1)
2. Histamine H1 receptor (Homo sapiens)_Gαq (Homo sapiens)_Guanosine diphosphate_Gβγ (Homo sapiens) (HRH1, GNAQ, GNB1, GNG2) => Histamine_Histamine H1 receptor (Homo sapiens) (HRH1) + Guanosine triphosphate_Gαq (Homo sapiens) (GNAQ) + Gβγ (GNB1, GNG2); in Cell Membrane
3. Water + phosphatidylinositol 4,5-bisphosphate => 1,2-diacyl-sn-glycerol + Inositol 1,4,5-trisphosphate; enzyme: 1-phosphatidylinositol 4,5-bisphosphate phosphodiesterase beta-1 (PLCB1); in Cell Membrane

## Regulation
[Guanosine triphosphate:Gαq] activates (+) Phospholipase C, beta 1
Histamine activates (+) [Histamine H1 receptor:Gαq:Guanosine diphosphate:Gβγ]
1,2-Diacyl-sn-glycerol activates (+) protein kinase C beta
Inositol 1,4,5-trisphosphate activates (+) Inositol 1,4,5-trisphosphate receptor type 1 (ITPR1)
protein kinase C beta activates (+) Nuclear factor NF-kappa-B p105 subunit (NFKB1)
Calcium activates (+) protein kinase C beta
Chlorpheniramine inhibits (-) [Histamine:Histamine H1 receptor]

## Linked pathways
Mast Cells Release Histamine via Histamine

## Proteins
Gβ (GNB1, P62873); Protein kinase C beta type (PRKCB, P05771); Inositol 1,4,5-trisphosphate receptor type 1 (ITPR1, Q14643); Guanine nucleotide-binding protein G(q) subunit alpha (GNAQ, P50148); 1-phosphatidylinositol 4,5-bisphosphate phosphodiesterase beta-1 (PLCB1, Q9NQ66); Gγ (GNG2, P59768); Nuclear factor NF-kappa-B p105 subunit (NFKB1, P19838); Histamine H1 receptor (HRH1, P35367)

## Metabolites
1,2-diacyl-sn-glycerol; Calcium; Chlorpheniramine; Guanosine diphosphate; Guanosine triphosphate; Histamine; Inositol 1,4,5-trisphosphate; Water; phosphatidylinositol 4,5-bisphosphate

## References
PMID 22035879, PMID 7913608, PMID 2174351, PMID 11155586, PMID 872161, PMID 11118617, PMID 10760467, PMID 9628581, PMID 27108799, PMID 3095147, PMID 16710414, PMID 10833460, PMID 17974005

Pathway: Chlorphenamine H1-Antihistamine Action (SMP0056661, PW057579)